cotM
Bacillus subtilis 168, DBTBS 4.1

Genes
Genes Synonyms Direction Genome position Function COG ID
cotM yneL - 1925655..1926047 COG0071O

Operon evidence: "downstream gene yneK, unlike cotM, is not induced during sporulation"
Reference: Henriques AO, et al. (1997)

Promoters

Binding factor Regulation Location Absolute position Binding seq.(cis-element) Experimental evidence
GerE Negative -42:-19 1926077..1926100 TTATGCGTTCACCCATTTATAATC Henriques AO, et al. (1997): DB RG
SigK Promoter -50:+10 1926049..1926108 CTGTTTTTTTATGCGTTCACCCATTTATAATCCACCGCATATGATGTAAAGCAAGGTTGA Henriques AO, et al. (1997): PE DB RG
Reischl S, et al. (2001): RG HB DB
unknown Promoter -50:+10 1926039..1926098 ATGCGTTCACCCATTTATAATCCACCGCATATGATGTAAAGCAAGGTTGATATGTGGAGG Henriques AO, et al. (1997): PE RG
Reischl S, et al. (2001): RG HB

Terminator

Terminator sequence Absolute position Position from stop codon Free energy [kcal/mol] Downstream of
AAAAAGTCACTTTCATCCCCTATTATGAAAGTGACTTTTTTTCCGTCCAT
     >>>>>>>>>>>        <<<<<<<<<<<
1925616..1925645
10..39
-15.7
cotM
